Organism: Arabidopsis thaliana
Source: AraCyc PMN 17

Reaction steps:
1. Cu2+ [in] + ATP [in] + H2O [in] => Cu2+ [out] + ADP [in] + phosphate [in] + H+ [in] (EC 7.2.2.9)
   enzyme: Cu transporting P-type ATPase, encoded by PAA2 (AT5G21930.1); evidence: PMID 15772282. Note: Copper is an essential nutrient for electron transport processes, but also very toxic when present in excess, necessitating precise delivery systems. The chloroplast is a major sink for Cu in plants because Cu is an important cofactor for the photosynthetic electron transport. Plastocyanin, a blue copper protein that is one of the most abundant proteins in the thylakoid lumen, catalyzes electron transfer between the cytochrome b6f complex and photosystem I. A mutant allele PAA2 was isolated from Arabidopsis thaliana and found to encode a copper transporting P-type ATPase. The amino acid sequence is very similar to the PAA1 protein. Although both PAA1 and PAA2 are localized in the chloroplast, they are found in different sub-cellular locations and work in tandem. PAA1 is located in the chloroplast membrane and transport Cu2+ from the cytoplasm into the chloroplast stroma, while PAA2 is located in the thylakoid membranes and transports the copper from the stroma into the thylakoid [PMID 15772282].
   enzyme: Cu-ATPase, encoded by HMA1; evidence: PMID 16282320. Note: A metal transporting P1b-type ATPases family called HMA1 was identified using a proteomic approach on chloroplast envelopes from Arabidopsis leaves. A reverse transcription was performed on mRNA from leaves. The cDNA was expressed in yeast [PMID 16282320]. The expression was in mainly in green tissues and it was localized to the chloroplast envelope [PMID 16282320]
   enzyme: copper-transporting ATPase, encoded by AT4G33520; located in chloroplast membrane; evidence: PMID 9188794, 12782727, 15772282. Note: Copper is an essential nutrient for electron transport processes, but also very toxic when present in excess, necessitating precise delivery systems. The chloroplast is a major sink for Cu in plants because Cu is an important cofactor for the photosynthetic electron transport. Plastocyanin, a blue copper protein that is one of the most abundant proteins in the thylakoid lumen, catalyzes electron transfer between the cytochrome b6f complex and photosystem I. A cDNA clone was isolated from Arabidopsis thaliana and found to encode a metal transporting P type ATPase. The gene was named PAA1 (P-type ATPase of Arabidopsis), and was the first metal transporting ATPase isolated and characterized from higher plants [PMID 9188794]. In subsequent work the protein was found to be a critical component of a Cu transport system in chloroplasts [PMID 12782727]. The exact nature of the protein was understood after a related protein,PAA2, has also been characterized. Although both PAA1 and PAA2 are localized in the chloroplast, they are found in different sub-cellular locations and work in tandem. PAA1 is located in the chloroplast membrane and transport Cu2+ from the cytoplasm into the chloroplast stroma, while PAA2 is located in the thylakoid membranes and transports the copper from the stroma into the thylakoid [PMID 15772282].
   enzyme: copper-transporting ATPase, encoded by HMA5 (AT1G63440.1); evidence: PMID 18701674. Note: A cDNA clone was isolated from Araidopsis by (RT) PCR and was shown to encode a protein of 995 amino acids. This was called HMA5 and has all the mian signatures of P-type ATPases with 8 transmembrane domains, two amino terminal metal-binding domains and a ion transduction motif. This protein is mainly expressed in roots and flowers [PMID 18701674]

Genes (5): PAA2, HMA1, PAA1, HMA5, RAN1

The pathway described above is: copper transport II

Identifier: PWY-6137
Pathway class: Transport
References: PMID 19955078, 21420720, 20563887, 18701674

Summary:
Copper is an important element that particpates in a number of enzymatic reactions; in photorespiration, elctron transport, in ethylene signalling and many other metabolic processes that have copper containing enzymes catalyzing various reactions [PMID 18701674]. A number P-Type ATPases have been characterized in plant species that regulate Cu2+. The Cu2+ homeostasis has been studied in different organs of Arabidopsis thaliana, and the Cu2+ regulation in shoots is shown in PWY-6135. In the above copper transport II, the Cu2+ accumulation, tolerance and avoidance of toxicity that occurs in roots of Arabidopsis thaliana is known to be distinct from PWY-6135. Attempts to breed Cu2+ tolerant varietes has been taken up and the genetic mechanism underlying Cu2+ regulation understood so that it can be transferred to commericially important plants, in addition to being used in land reclaimation projects of areas that have become contaminated due to high concentrations of heavy metals [PMID 18701674].
